MNXR205469: reaction in the MetaNetX namespace

Reaction: (6Z,9Z,12Z,15Z,18Z,21Z)-tetracosahexaenoyl-CoA + (S)-carnitine = (6Z,9Z,12Z,15Z,18Z,21Z)-Tetracosa-6,9,12,15,18,21-hexaenoylcarnitine + CoA
Mass and charge balanced.
Compounds:
- (6Z,9Z,12Z,15Z,18Z,21Z)-tetracosahexaenoyl-CoA (MNXM1104667; chebi:74086), C45H66N7O17P3S, charge -4, SMILES CC/C=C\C/C=C\C/C=C\C/C=C\C/C=C\C/C=C\CCCCC(=O)SCCNC(=O)CCNC(=O)[C@H](O)C(C)(C)COP(=O)([O-])OP(=O)([O-])OC[C@H]1O[C@@H](N2C=NC3=C2N=CN=C3N)[C@H](O)[C@@H]1OP(=O)([O-])[O-]
- (S)-carnitine (MNXM1105736; chebi:11060), C7H15NO3, charge 0, SMILES C[N+](C)(C)C[C@@H](O)CC(=O)[O-]
- (6Z,9Z,12Z,15Z,18Z,21Z)-Tetracosa-6,9,12,15,18,21-hexaenoylcarnitine (MNXM1505111; hmdb:HMDB0241636), C31H49NO4, charge 0, SMILES CCC=CCC=CCC=CCC=CCC=CCC=CCCCCC(=O)OC(CC(=O)[O-])C[N+](C)(C)C
- CoA (MNXM727276; chebi:57287), C21H32N7O16P3S, charge -4, SMILES CC(C)(COP(=O)([O-])OP(=O)([O-])OC[C@H]1O[C@@H](N2C=NC3=C2N=CN=C3N)[C@H](O)[C@@H]1OP(=O)([O-])[O-])[C@@H](O)C(=O)NCCC(=O)NCCS

The same reaction in each source database:
- VMH HMR_2930: L-Carnitine + tetracosahexaenoyl coenzyme A => Coenzyme A + 6Z,9Z,12Z,15Z,18Z,21Z-Tetracosahexaenoylcarnitine
- VMH HMR_2932: L-Carnitine + tetracosahexaenoyl coenzyme A => Coenzyme A + 6Z,9Z,12Z,15Z,18Z,21Z-Tetracosahexaenoylcarnitine
